MNXR163715: (S)-2-hydroxyglutarate:quinone oxidoreductase

Reaction: 2-oxoglutarate (MNXM1368744) + a quinol (MNXM4100) = Quinone (MNXM1776) + (S)-2-hydroxyglutarate (MNXM733231)
Not balanced or not checked.
EC numbers: 1.1.5.13 ((S)-2-hydroxyglutarate dehydrogenase)

The same reaction in each source database:
- KEGG R12217 ((S)-2-hydroxyglutarate:quinone oxidoreductase): (S)-2-Hydroxyglutarate + Quinone <=> 2-Oxoglutarate + Hydroquinone
